Caption: Schematic showing some of the major centers in the auditory pathway and areas in the CNS showing increased FC with the auditory cortex (ACx). Black lines show the neural transmission path from the cochlea through the cochlear nucleus (CN), inferior colliculus (IC), medial geniculate body (MGB), and ACx; black double-line reflects SS-induced increases in ALFF and/or increased FC. SS increased ALFF response magnitudes and FC in a central auditory subnetwork (gray shaded area) comprised of the IC, MGB, and AC. The AC serves as a major hub with side branches to the amygdala (AMY), reticular nuclei (RN), and parafloccular lobe (PFL) and cerebellar lobules 4 (CB4); these side branch regions contribute to the emotional, motoric, and conscious awareness of tinnitus and/or hyperacusis. Enhanced activity in the MGB and IC combined with the increased FC of these auditory structures with the hippocampus (HIP) could facilitate tinnitus memory storage or retrieval or assign spatial location to phantom or real sounds.DOI: http://dx.doi.org/10.7554/eLife.06576.010
Paper: Tinnitus and hyperacusis involve hyperactivity and enhanced connectivity in auditory-limbic-arousal-cerebellar network. Yu-Chen Chen, et al. eLife. 2015;4:e06576. PMC4426664, F5
Pathway figure: Tinnitus–hyperacusis network model
